A biochemical reaction

Equation:
Salicylate + NADH + Oxygen + H+ <=> 2,5-Dihydroxybenzoate + NAD+ + H2O

Compounds:
* H2O (C00001, H2O)
* NAD+ (C00003, C21H28N7O14P2)
* NADH (C00004, C21H29N7O14P2)
* Oxygen (C00007, O2)
* H+ (C00080, H)
* 2,5-Dihydroxybenzoate (C00628, C7H6O4)
* Salicylate (C00805, C7H6O3)

Substrate-product pairs:
* NAD+ / NADH (RC00001)
* 2,5-Dihydroxybenzoate / Salicylate (RC00490)

Pathways:
* Naphthalene degradation (map00626)
* Metabolic pathways (map01100)
* Microbial metabolism in diverse environments (map01120)

Modules:
* Salicylate degradation, salicylate => gentisate (M00638)

The reaction described above: salicylate,NADH:oxygen oxidoreductase (5-hydroxylating)
KEGG reaction R07709

Enzymes:
* salicylate 5-hydroxylase (EC 1.14.13.172)

Orthologs:
* naphthalene 1,2-dioxygenase ferredoxin component (nahAb, nagAb, K14578)
* naphthalene 1,2-dioxygenase ferredoxin reductase component (nahAa, nagAa, K14581)
* salicylate 5-hydroxylase large subunit (nagG, K18242)
* salicylate 5-hydroxylase small subunit (nagH, K18243)

Comment:
* NADPH (see R07710)

Cross-references:
* RHEA: 35310
